Pathway: L-methionine biosynthesis via de novo pathway
Organism: Streptococcus agalactiae serotype Ia (strain ATCC 27591 / A909 / CDC SS700)

Class: Amino-acid biosynthesis

Sub-pathway: L-methionine from L-homocysteine (MetE route)
Step 1 of 1: 5-methyltetrahydropteroyltriglutamate--homocysteine methyltransferase, gene metE (SAK_1988), UniProt Q3JYS3, EC 2.1.1.14
  5-methyltetrahydropteroyltri-L-glutamate + L-homocysteine = tetrahydropteroyltri-L-glutamate + L-methionine [RHEA:21196]
  Cofactors: Zn(2+)
  Function: Catalyzes the transfer of a methyl group from 5-methyltetrahydrofolate to homocysteine resulting in methionine formation.
  Evidence for the pathway: by sequence model
